Automatic matches of the figure's words to Homo sapiens gene names (unchecked): IFNG, TAP1, OAS1, STAT1, PSMB8, IFIT3, STAT2, SOCS1, IRF9, JAK2, IFI35, BAX, IFNAR2, IFITM1, IFITM2, PIAS1

Caption: Interaction and expression pattern of SDEGs involved in canonical interferon signaling pathway in Mtb-infected mouse lungs with or without CC-11050 treatment. (A) Pathway map showing interaction of member genes involved in Ifn signaling pathway. Red color indicates upregulation, and green color indicates downregulation. (B) Intensity plot of SDEGs associated with Ifn signaling. UT, untreated; CC, treated with CC-11050. Red color shows upregulation, and blue color shows downregulation of gene expression. Scale bar ranges from +3 (red) to −3 (blue).
Paper: Pharmacologic Inhibition of Host Phosphodiesterase-4 Improves Isoniazid-Mediated Clearance of Mycobacterium tuberculosis. Selvakumar Subbian, et al. Front Immunol. 2016;7:238. PMC4911353, F5
Pathway figure: Interaction and expression pattern of SDEGs involved in canonical interferon signaling pathway in Mtb-infected mouse lungs with or without CC-11050 treatment
